PARP14 (Homo sapiens): relations recorded in Comparative Toxicogenomics Database
This database curates links between chemicals and genes. Its gene-to-gene pairs are inferred by rule, often only because both genes are linked to the same chemical, so the cited papers may not show a direct effect.

PARP14 has its expression controlled by TGFB1 [PMID 30165855].
PARP14 is affected by 17beta-estradiol [PMID 21185374, 30165855]; 2,2',4,4'-Tetrabromodiphenyl ether [PMID 23146750, 31675489]; 2,3,7,8-tetrachlorodibenzodioxine [PMID 20106945, 21632981]; 2,4,6-tribromophenol [PMID 31675489]; 2,4-dibromophenyl 2,4,6-tribromophenyl ether [PMID 31675489]; 3,3',5,5'-tetrabromobisphenol A [PMID 31675489]; 5-fluorouracil [PMID 17039268]; N(alpha)-methyl-L-tryptophan [PMID 31054353]; Resveratrol [PMID 23557933]; S-(1,2-dichlorovinyl)-L-cysteine [PMID 35811015]; aflatoxin B1 [PMID 27153756]; all-trans-retinoic acid [PMID 23830798, 33167477]; alpha phellandrene [PMID 25075043]; benzo[a]pyrene [PMID 20106945, 21632981, 26238291, 30157460]; benzo[a]pyrene diol epoxide I [PMID 26238291]; benzo[e]pyrene [PMID 30157460]; bisphenol A [PMID 25181051, 26063408, 29275510, 31601247, 31675489]; cisplatin [PMID 27594783]; decabromodiphenyl ether [PMID 31675489]; ethyl methanesulfonate [PMID 23649840]; fulvestrant [PMID 31601247]; hydralazine [PMID 17183730]; lipopolysaccharide [PMID 25890327, 35811015]; methapyrilene [PMID 30157460]; nickel atom [PMID 24768652, 25583101].
PARP14 is affected by paracetamol [PMID 21420995, 29067470, 32479839, 33387578]; perfluorooctane-1-sulfonic acid [PMID 27153767]; polychlorobiphenyl [PMID 21334430]; sunitinib [PMID 31533062]; temozolomide [PMID 31758290]; trichostatin A [PMID 24935251]; triclosan [PMID 30510588]; urethane [PMID 28818685]; valproic acid [PMID 17183730, 23179753, 25979313].